Increase, Oxidative Stress leads to Hyperphosphorylation of Tau
Key event relationship 2505, AOP-Wiki
Upstream event: Increase, Oxidative Stress
Downstream event: Hyperphosphorylation of Tau

Part of:
- A cholesterol/glucose dysmetabolism initiated Tau-driven AOP toward memory loss (AO) in sporadic Alzheimer's Disease with plausible MIE's plug-ins for environmental neurotoxicants (AOP 429)